1,2,3-Tribromopropane: biotransformation pathway (enviPath, EAWAG-BBD)

Minnesota, BioC/MicE 5309. 1,2,3-Tribromopropane (TBP) is toxic organic compounds that has been released into environment via agricultural usage or the improper disposal of industrial waste ([http://www.ncbi.nlm.nih.gov/pubmed/10508091|Bosma et al., 1999]). 1,2,3-Tribromopropane is potent in causing organ damage (kidney and testis) in rats. Extensive necrosis is evident at 85 mumol/kg in kidney and at 170 mumol/kg in testis ([http://www.ncbi.nlm.nih.gov/pubmed/1793801|Lag et al., 1994]). Also 1,2,3-tribromopropane causes DNA damages. It has been shown that 1,2,3-tribromopropane is mutagenic in strains TA1535 and TA100 of Salmonella typhurinum ([http://www.ncbi.nlm.nih.gov/pubmed/1793801|Lag et al., 1991]). Also 1,2,3-tribromopropane induces dominant lethal mutation in the early spermatide stage of SD male rats ([http://www.ncbi.nlm.nih.gov/pubmed/7110159|Saito-Suzuki et al., 1982]). The recombinant strain Agrobacterium radiobacter strain AD1(pTB3) has the ability to utilize 1,2,3-tribromopropane as a sole carbon source. The initial step in the degradation of 1,2,3-tribromopropane is dehalohenation to 2,3-dibromo-1-propanol ([http://www.ncbi.nlm.nih.gov/pubmed/10508091|Bosma et al., 1999]).